MNXR159922: O-antigen group O:39 polymerase yielding a long O antigen chain length (25 repeat units)

Reaction: Periplasmic O antigen group O:39 polysaccharide with a long chain length (25 repeat units) (MNXM1092328) + 24 undecaprenyl diphosphate (MNXM1364680) = 25 Periplasmic O antigen group O:39 repeat unit on undecaprenyl diphosphate carrier (MNXM1094359)
Not balanced or not checked.
Compounds:
- Periplasmic O antigen group O:39 polysaccharide with a long chain length (25 repeat units) (MNXM1092328; biggM:OA39__L)
- undecaprenyl diphosphate (MNXM1364680; chebi:53042), C55H92O7P2, charge 0, SMILES CC(C)=CCCC(C)=CCCC(C)=CCCC(C)=CCCC(C)=CCCC(C)=CCCC(C)=CCCC(C)=CCCC(C)=CCCC(C)=CCCC(C)=CCOP(=O)(O)OP(=O)(O)O
- Periplasmic O antigen group O:39 repeat unit on undecaprenyl diphosphate carrier (MNXM1094359; biggM:udcdpgalnac_a1_3_fuc_a1_3_man_a1_3_quinac)

The same reaction in each source database:
- BiGG OA39PL (O-antigen group O:39 polymerase yielding a long O antigen chain length (25 repeat units)): 24 Undecaprenyl diphosphate + Periplasmic O antigen group O:39 polysaccharide with a long chain length (25 repeat units) = 25 Periplasmic O antigen group O:39 repeat unit on undecaprenyl diphosphate carrier
